Olfm3 (MGI:MGI:2387329)
GO-CAM causal activity model. Organism: Mus musculus.

Annotated activities:
- Olfm3 has protein binding; input Myoc [PMID 12019210]
Other statements:
- Olfm3 (located in Golgi apparatus) [PMID 12019210]
- Olfm3 (located in extracellular region) [PMID 12019210]
- Olfm3 (part of AMPA glutamate receptor complex) [PMID 22632720]